Curated chemical-gene interactions, Comparative Toxicogenomics Database
Organism: Macaca mulatta

Interactions in context:
- AGT protein results in decreased abundance of the compound (PMID 15666819)
- antalarmin affects the reaction [CRH protein results in increased abundance of the compound] (PMID 14997174)
- astressin B inhibits the reaction [CRH protein results in increased abundance of the compound] (PMID 14997174)
- astressin B inhibits the reaction [GHRL protein results in increased abundance of the compound] (PMID 18063681)
- GHRL protein results in increased abundance of the compound (PMID 18063681)

Compound: Hydrocortisone (MeSH D006854)
